Choline (part 20 of 28)
Mus musculus, Comparative Toxicogenomics Database, MeSH D002794

- [Methionine deficiency co-treated with Choline deficiency co-treated with Folic Acid deficiency] results in increased expression of PTGER4 mRNA (PMID 20938992)
- [Methionine deficiency co-treated with Choline deficiency co-treated with Folic Acid deficiency] results in increased expression of PTGFRN mRNA (PMID 20938992)
- [Methionine deficiency co-treated with Choline deficiency co-treated with Folic Acid deficiency] results in increased expression of PTGIR mRNA (PMID 20938992)
- [Methionine deficiency co-treated with Choline deficiency co-treated with Folic Acid deficiency] results in increased expression of PTGR1 mRNA (PMID 20938992)
- [Methionine deficiency co-treated with Choline deficiency co-treated with Folic Acid deficiency] results in decreased methylation of PTGR2 gene (PMID 20938992)
- [Methionine deficiency co-treated with Choline deficiency co-treated with Dietary Fats co-treated with cyanoginosin LR] results in increased expression of PTGS2 protein (PMID 34416350)
- [Methionine deficiency co-treated with Choline deficiency] results in increased expression of PTGS2 mRNA (PMID 20697377, 22915297)
- Quercetin inhibits the reaction [[Methionine deficiency co-treated with Choline deficiency] results in increased expression of PTGS2 mRNA] (PMID 22915297)
- [Methionine deficiency co-treated with Choline deficiency co-treated with Folic Acid deficiency] results in decreased expression of PTH2 mRNA (PMID 20938992)
- [Methionine deficiency co-treated with Choline deficiency co-treated with Folic Acid deficiency] results in decreased expression of PTK2B mRNA (PMID 20938992)
- [Methionine deficiency co-treated with Choline deficiency co-treated with Folic Acid deficiency] results in decreased methylation of PTMA gene (PMID 20938992)
- [Methionine deficiency co-treated with Choline deficiency co-treated with Folic Acid deficiency] results in increased expression of PTP4A3 mRNA (PMID 20938992)
- [Methionine deficiency co-treated with Choline deficiency co-treated with Folic Acid deficiency] results in increased expression of PTPN13 mRNA (PMID 20938992)
- [Methionine deficiency co-treated with Choline deficiency co-treated with Folic Acid deficiency] results in decreased methylation of and results in increased expression of PTPN14 (PMID 20938992)
- [Methionine deficiency co-treated with Choline deficiency co-treated with Folic Acid deficiency] results in decreased methylation of PTPN14 gene (PMID 20938992)
- [Methionine deficiency co-treated with Choline deficiency co-treated with Folic Acid deficiency] results in increased expression of PTPN14 mRNA (PMID 20938992)
- [Methionine deficiency co-treated with Choline deficiency co-treated with Folic Acid deficiency] results in increased expression of PTPN18 mRNA (PMID 20938992)
- [Methionine deficiency co-treated with Choline deficiency co-treated with Folic Acid deficiency] results in decreased methylation of PTPN23 gene (PMID 20938992)
- [Methionine deficiency co-treated with Choline deficiency co-treated with Folic Acid deficiency] results in decreased expression of PTPN3 mRNA (PMID 20938992)
- [Methionine deficiency co-treated with Choline deficiency co-treated with Folic Acid deficiency] results in increased expression of PTPN7 mRNA (PMID 20938992)
- [Methionine deficiency co-treated with Choline deficiency co-treated with Folic Acid deficiency] results in decreased expression of PTPRD mRNA (PMID 20938992)
- [Methionine deficiency co-treated with Choline deficiency co-treated with Folic Acid deficiency] results in decreased methylation of and results in increased expression of PTPRE (PMID 20938992)
- [Methionine deficiency co-treated with Choline deficiency co-treated with Folic Acid deficiency] results in decreased methylation of PTPRE gene (PMID 20938992)
- [Methionine deficiency co-treated with Choline deficiency co-treated with Folic Acid deficiency] results in increased expression of PTPRE mRNA (PMID 20938992)
- [Methionine deficiency co-treated with Choline deficiency co-treated with Folic Acid deficiency] results in decreased expression of PTPRF mRNA (PMID 20938992)
- [Methionine deficiency co-treated with Choline deficiency co-treated with Folic Acid deficiency] results in decreased methylation of PTPRF gene (PMID 20938992)
- [Methionine deficiency co-treated with Choline deficiency co-treated with Folic Acid deficiency] results in decreased expression of PTPRK mRNA (PMID 20938992)
- [Methionine deficiency co-treated with Choline deficiency co-treated with Folic Acid deficiency] results in increased methylation of PTPRM gene (PMID 20938992)
- [Methionine deficiency co-treated with Choline deficiency co-treated with Folic Acid deficiency] results in decreased expression of PTPRN mRNA (PMID 20938992)
- [Methionine deficiency co-treated with Choline deficiency co-treated with Folic Acid deficiency] results in increased methylation of PTPRN gene (PMID 20938992)
- [Methionine deficiency co-treated with Choline deficiency co-treated with Folic Acid deficiency] results in increased expression of PTPRO mRNA (PMID 20938992)
- [Methionine deficiency co-treated with Choline deficiency co-treated with Folic Acid deficiency] results in decreased methylation of and results in increased expression of PTPRS (PMID 20938992)
- [Methionine deficiency co-treated with Choline deficiency co-treated with Folic Acid deficiency] results in increased expression of PTPRS mRNA (PMID 20938992)
- [Methionine deficiency co-treated with Choline deficiency co-treated with Folic Acid deficiency] results in increased methylation of PTPRS gene (PMID 20938992)
- [Methionine deficiency co-treated with Choline deficiency co-treated with Folic Acid deficiency] results in increased methylation of PTPRU gene (PMID 20938992)
- [Methionine deficiency co-treated with Choline deficiency co-treated with Folic Acid deficiency] results in increased expression of PTRH1 mRNA (PMID 20938992)
- [Methionine deficiency co-treated with Choline deficiency co-treated with Folic Acid deficiency] results in decreased expression of PURG mRNA (PMID 20938992)
- [Methionine deficiency co-treated with Choline deficiency co-treated with Folic Acid deficiency] results in increased methylation of PUS10 gene (PMID 20938992)
- [Methionine deficiency co-treated with Choline deficiency co-treated with Folic Acid deficiency] results in increased methylation of PUS3 gene (PMID 20938992)
- [Methionine deficiency co-treated with Choline deficiency co-treated with Folic Acid deficiency] results in decreased methylation of PXMP2 gene (PMID 20938992)
- [Methionine deficiency co-treated with Choline deficiency co-treated with Folic Acid deficiency] results in increased expression of PYCARD mRNA (PMID 20938992)
- [Methionine deficiency co-treated with Choline deficiency co-treated with Folic Acid deficiency] results in increased expression of PYCR1 mRNA (PMID 20938992)
- [Methionine deficiency co-treated with Choline deficiency co-treated with Folic Acid deficiency] results in increased expression of PYGB mRNA (PMID 20938992)
- [Methionine deficiency co-treated with Choline deficiency co-treated with Folic Acid deficiency] results in decreased methylation of PYGO1 gene (PMID 20938992)
- [Methionine deficiency co-treated with Choline deficiency co-treated with Folic Acid deficiency] results in decreased expression of PZP mRNA (PMID 20938992)
- [Methionine deficiency co-treated with Choline deficiency co-treated with Folic Acid deficiency] results in decreased methylation of QPCT gene (PMID 20938992)
- [Methionine deficiency co-treated with Choline deficiency co-treated with Folic Acid deficiency] results in increased expression of QPCT mRNA (PMID 20938992)
- [Methionine deficiency co-treated with Choline deficiency co-treated with Folic Acid deficiency] results in decreased methylation of QSOX1 gene (PMID 20938992)
- [Methionine deficiency co-treated with Choline deficiency co-treated with Folic Acid deficiency] results in decreased expression of RAB11FIP3 mRNA (PMID 20938992)
- [Methionine deficiency co-treated with Choline deficiency co-treated with Folic Acid deficiency] results in increased expression of RAB11FIP5 mRNA (PMID 20938992)
- [Methionine deficiency co-treated with Choline deficiency co-treated with Folic Acid deficiency] results in increased methylation of RAB12 gene (PMID 20938992)
- [Methionine deficiency co-treated with Choline deficiency co-treated with Folic Acid deficiency] results in decreased methylation of RAB14 gene (PMID 20938992)
- [Methionine deficiency co-treated with Choline deficiency co-treated with Folic Acid deficiency] results in increased expression of RAB15 mRNA (PMID 20938992)
- [Methionine deficiency co-treated with Choline deficiency co-treated with Folic Acid deficiency] results in increased expression of RAB19 mRNA (PMID 20938992)
- [Methionine deficiency co-treated with Choline deficiency co-treated with Folic Acid deficiency] results in decreased methylation of RAB1A gene (PMID 20938992)
- [Methionine deficiency co-treated with Choline deficiency co-treated with Folic Acid deficiency] results in increased expression of RAB25 mRNA (PMID 20938992)
- [Methionine deficiency co-treated with Choline deficiency co-treated with Folic Acid deficiency] results in increased expression of RAB27B mRNA (PMID 20938992)
- [Methionine deficiency co-treated with Choline deficiency co-treated with Folic Acid deficiency] results in decreased methylation of RAB28 gene (PMID 20938992)
- [Methionine deficiency co-treated with Choline deficiency co-treated with Folic Acid deficiency] results in increased expression of RAB31 mRNA (PMID 20938992)
- [Methionine deficiency co-treated with Choline deficiency co-treated with Folic Acid deficiency] results in increased methylation of RAB39 gene (PMID 20938992)
- [Methionine deficiency co-treated with Choline deficiency co-treated with Folic Acid deficiency] results in increased methylation of RAB43 gene (PMID 20938992)
- [Methionine deficiency co-treated with Choline deficiency co-treated with Folic Acid deficiency] results in decreased expression of RAB5B mRNA (PMID 20938992)
- [Methionine deficiency co-treated with Choline deficiency co-treated with Folic Acid deficiency] results in increased expression of RAB8B mRNA (PMID 20938992)
- [Methionine deficiency co-treated with Choline deficiency co-treated with Folic Acid deficiency] results in decreased expression of RABGAP1L mRNA (PMID 20938992)
- [Methionine deficiency co-treated with Choline deficiency co-treated with Folic Acid deficiency] results in increased expression of RAC2 mRNA (PMID 20938992)
- [Methionine deficiency co-treated with Choline deficiency co-treated with Folic Acid deficiency] results in decreased methylation of and results in increased expression of RAD23B (PMID 20938992)
- [Methionine deficiency co-treated with Choline deficiency co-treated with Folic Acid deficiency] results in decreased methylation of RAD23B gene (PMID 20938992)
- [Methionine deficiency co-treated with Choline deficiency co-treated with Folic Acid deficiency] results in decreased methylation of and results in increased expression of RAD51 (PMID 20938992)
- [Methionine deficiency co-treated with Choline deficiency co-treated with Folic Acid deficiency] results in decreased methylation of RAD51 gene (PMID 20938992)
- [Methionine deficiency co-treated with Choline deficiency co-treated with Folic Acid deficiency] results in increased expression of RAD51 mRNA (PMID 20938992)
- [Methionine deficiency co-treated with Choline deficiency co-treated with Folic Acid deficiency] results in increased expression of RAD51AP1 mRNA (PMID 20938992)
- [Methionine deficiency co-treated with Choline deficiency co-treated with Folic Acid deficiency] results in increased expression of RAD9B mRNA (PMID 20938992)
- [Methionine deficiency co-treated with Choline deficiency co-treated with Folic Acid deficiency] results in increased expression of RALGDS mRNA (PMID 20938992)
- [Methionine deficiency co-treated with Choline deficiency co-treated with Folic Acid deficiency] results in increased expression of RAMP1 mRNA (PMID 20938992)
- [Methionine deficiency co-treated with Choline deficiency co-treated with Folic Acid deficiency] results in decreased methylation of RAMP2 gene (PMID 20938992)
- [Methionine deficiency co-treated with Choline deficiency co-treated with Folic Acid deficiency] results in decreased methylation of RANBP2 gene (PMID 20938992)
- [Methionine deficiency co-treated with Choline deficiency co-treated with Folic Acid deficiency] results in decreased methylation of RANBP6 gene (PMID 20938992)
- [Methionine deficiency co-treated with Choline deficiency co-treated with Folic Acid deficiency] results in decreased methylation of and results in increased expression of RAP1GAP2 (PMID 20938992)
- [Methionine deficiency co-treated with Choline deficiency co-treated with Folic Acid deficiency] results in decreased methylation of RAP1GAP2 gene (PMID 20938992)
- [Methionine deficiency co-treated with Choline deficiency co-treated with Folic Acid deficiency] results in increased expression of RAP1GAP2 mRNA (PMID 20938992)
- [Methionine deficiency co-treated with Choline deficiency co-treated with Folic Acid deficiency] results in increased expression of RAP2B mRNA (PMID 20938992)
- [Methionine deficiency co-treated with Choline deficiency co-treated with Folic Acid deficiency] results in decreased methylation of RAP2C gene (PMID 20938992)
- [Methionine deficiency co-treated with Choline deficiency co-treated with Folic Acid deficiency] results in increased methylation of RAPGEF5 gene (PMID 20938992)
- [Methionine deficiency co-treated with Choline deficiency co-treated with Folic Acid deficiency] results in increased methylation of RARA gene (PMID 20938992)
- [Methionine deficiency co-treated with Choline deficiency co-treated with Folic Acid deficiency] results in increased expression of RASA2 mRNA (PMID 20938992)
- [Methionine deficiency co-treated with Choline deficiency co-treated with Folic Acid deficiency] results in increased expression of RASA4 mRNA (PMID 20938992)
- [Methionine deficiency co-treated with Choline deficiency co-treated with Folic Acid deficiency] results in increased expression of RASAL1 mRNA (PMID 20938992)
- [Methionine deficiency co-treated with Choline deficiency co-treated with Folic Acid deficiency] results in increased expression of RASD1 mRNA (PMID 20938992)
- [Methionine deficiency co-treated with Choline deficiency co-treated with Folic Acid deficiency] results in increased methylation of RASEF gene (PMID 20938992)
- [Methionine deficiency co-treated with Choline deficiency co-treated with Folic Acid deficiency] results in decreased methylation of RASGRP2 gene (PMID 20938992)
- [Methionine deficiency co-treated with Choline deficiency co-treated with Folic Acid deficiency] results in increased methylation of RASIP1 gene (PMID 20938992)
- [Methionine deficiency co-treated with Choline deficiency co-treated with Folic Acid deficiency] results in increased expression of RASL11A mRNA (PMID 20938992)
- [Methionine deficiency co-treated with Choline deficiency co-treated with Folic Acid deficiency] results in increased expression of RASL11B mRNA (PMID 20938992)
- [Methionine deficiency co-treated with Choline deficiency co-treated with Folic Acid deficiency] results in increased methylation of RASSF2 gene (PMID 20938992)
- [Methionine deficiency co-treated with Choline deficiency co-treated with Folic Acid deficiency] results in decreased expression of RASSF3 mRNA (PMID 20938992)
- [Methionine deficiency co-treated with Choline deficiency co-treated with Folic Acid deficiency] results in increased expression of RASSF4 mRNA (PMID 20938992)
- [Methionine deficiency co-treated with Choline deficiency co-treated with Folic Acid deficiency] results in decreased methylation of RASSF5 gene (PMID 20938992)
- [Methionine deficiency co-treated with Choline deficiency co-treated with Folic Acid deficiency] results in increased expression of RASSF9 mRNA (PMID 20938992)
- [Methionine deficiency co-treated with Choline deficiency co-treated with Folic Acid deficiency] results in decreased expression of RBBP4 mRNA (PMID 20938992)
- [Methionine deficiency co-treated with Choline deficiency co-treated with Folic Acid deficiency] results in increased methylation of RBM13 gene (PMID 20938992)
- [Methionine deficiency co-treated with Choline deficiency co-treated with Folic Acid deficiency] results in increased methylation of RBM14 gene (PMID 20938992)
- [Methionine deficiency co-treated with Choline deficiency co-treated with Folic Acid deficiency] results in increased methylation of RBM15 gene (PMID 20938992)
- [Methionine deficiency co-treated with Choline deficiency co-treated with Folic Acid deficiency] results in decreased methylation of RBM19 gene (PMID 20938992)
- [Methionine deficiency co-treated with Choline deficiency co-treated with Folic Acid deficiency] results in increased expression of RBM3 mRNA (PMID 20938992)
- [Methionine deficiency co-treated with Choline deficiency co-treated with Folic Acid deficiency] results in decreased methylation of RBM6 gene (PMID 20938992)
- [Methionine deficiency co-treated with Choline deficiency co-treated with Folic Acid deficiency] results in increased methylation of RBMS1 gene (PMID 20938992)
- [Methionine deficiency co-treated with Choline deficiency co-treated with Folic Acid deficiency] results in increased expression of RBMS3 mRNA (PMID 20938992)
- [Methionine deficiency co-treated with Choline deficiency co-treated with Folic Acid deficiency] results in decreased methylation of RBMX gene (PMID 20938992)
- [Methionine deficiency co-treated with Choline deficiency co-treated with Folic Acid deficiency] results in decreased methylation of and results in increased expression of RBMX2 (PMID 20938992)
- [Methionine deficiency co-treated with Choline deficiency co-treated with Folic Acid deficiency] results in decreased methylation of RBMX2 gene (PMID 20938992)
- [Methionine deficiency co-treated with Choline deficiency co-treated with Folic Acid deficiency] results in increased expression of RBMX2 mRNA (PMID 20938992)
- [Methionine deficiency co-treated with Choline deficiency co-treated with Folic Acid deficiency] results in increased expression of RBP1 mRNA (PMID 20938992)
- [Methionine deficiency co-treated with Choline deficiency co-treated with Folic Acid deficiency] results in decreased methylation of RBP4 gene (PMID 20938992)
- [Dietary Fats co-treated with Choline deficiency] results in increased expression of RCAN1 mRNA (PMID 29246445)
- [Methionine deficiency co-treated with Choline deficiency co-treated with Folic Acid deficiency] results in decreased expression of RCAN1 mRNA (PMID 20938992)
- [Methionine deficiency co-treated with Choline deficiency co-treated with Folic Acid deficiency] results in decreased methylation of RCAN1 gene (PMID 20938992)
- [Methionine deficiency co-treated with Choline deficiency co-treated with Folic Acid deficiency] results in decreased expression of RCAN2 mRNA (PMID 20938992)
- [Methionine deficiency co-treated with Choline deficiency co-treated with Folic Acid deficiency] results in increased expression of RCAN3 mRNA (PMID 20938992)
- [Methionine deficiency co-treated with Choline deficiency co-treated with Folic Acid deficiency] results in increased expression of RCBTB2 mRNA (PMID 20938992)
- [Methionine deficiency co-treated with Choline deficiency co-treated with Folic Acid deficiency] results in increased methylation of RCC1 gene (PMID 20938992)
- [Methionine deficiency co-treated with Choline deficiency co-treated with Folic Acid deficiency] results in decreased methylation of RCHY1 gene (PMID 20938992)
- [Methionine deficiency co-treated with Choline deficiency co-treated with Folic Acid deficiency] results in increased methylation of RCN2 gene (PMID 20938992)
- [Methionine deficiency co-treated with Choline deficiency co-treated with Folic Acid deficiency] results in decreased expression of RDH10 mRNA (PMID 20938992)
- [Methionine deficiency co-treated with Choline deficiency co-treated with Folic Acid deficiency] results in increased expression of REEP2 mRNA (PMID 20938992)
- [Methionine deficiency co-treated with Choline deficiency co-treated with Folic Acid deficiency] results in increased expression of REEP5 mRNA (PMID 20938992)
- Emodin inhibits the reaction [[Methionine deficiency co-treated with Choline deficiency] results in increased expression of RELA protein] (PMID 37023836)
- [Methionine deficiency co-treated with Choline deficiency co-treated with Folic Acid deficiency] results in decreased methylation of RELA gene (PMID 20938992)
- [Methionine deficiency co-treated with Choline deficiency] results in increased expression of RELA protein (PMID 37023836)
- rhein inhibits the reaction [[Methionine deficiency co-treated with Choline deficiency] results in increased expression of RELA protein] (PMID 37023836)
- [Methionine deficiency co-treated with Choline deficiency co-treated with Folic Acid deficiency] results in decreased methylation of RELT gene (PMID 20938992)
- [Methionine deficiency co-treated with Choline deficiency co-treated with Folic Acid deficiency] results in increased expression of REN1 mRNA (PMID 20938992)
- [Methionine deficiency co-treated with Choline deficiency co-treated with Folic Acid deficiency] results in increased expression of RERG mRNA (PMID 20938992)
- [3,4,5,3',4'-pentachlorobiphenyl co-treated with Methionine deficiency co-treated with Choline deficiency] results in decreased expression of RETN protein (PMID 28973532)
- [Methionine deficiency co-treated with Choline deficiency] results in decreased expression of RETN protein (PMID 28973532)
- [Methionine deficiency co-treated with Choline deficiency co-treated with Folic Acid deficiency] results in increased expression of RETNLG mRNA (PMID 20938992)
- [Methionine deficiency co-treated with Choline deficiency co-treated with Folic Acid deficiency] results in decreased methylation of RFX1 gene (PMID 20938992)
- [Methionine deficiency co-treated with Choline deficiency co-treated with Folic Acid deficiency] results in decreased methylation of RFX2 gene (PMID 20938992)
- [Methionine co-treated with Choline co-treated with Folic Acid co-treated with Betaine co-treated with Vitamin B 12 co-treated with Zinc] results in decreased expression of RFX4 mRNA (PMID 33549593)
- [Methionine deficiency co-treated with Choline deficiency co-treated with Folic Acid deficiency] results in decreased expression of RFX4 mRNA (PMID 20938992)
- [Methionine deficiency co-treated with Choline deficiency co-treated with Folic Acid deficiency] results in decreased methylation of RGL2 gene (PMID 20938992)
- [Methionine deficiency co-treated with Choline deficiency co-treated with Folic Acid deficiency] results in increased methylation of RGMB gene (PMID 20938992)
- [Methionine deficiency co-treated with Choline deficiency co-treated with Folic Acid deficiency] results in increased expression of RGS1 mRNA (PMID 20938992)
- [Methionine deficiency co-treated with Choline deficiency co-treated with Folic Acid deficiency] results in increased expression of RGS10 mRNA (PMID 20938992)
- [Methionine deficiency co-treated with Choline deficiency co-treated with Folic Acid deficiency] results in increased expression of RGS14 mRNA (PMID 20938992)
- [Methionine co-treated with Choline co-treated with Folic Acid co-treated with Betaine co-treated with Vitamin B 12 co-treated with Zinc] results in decreased expression of RGS16 mRNA (PMID 33549593)
- [Methionine deficiency co-treated with Choline deficiency co-treated with Folic Acid deficiency] results in increased expression of RGS17 mRNA (PMID 20938992)
- [Methionine deficiency co-treated with Choline deficiency co-treated with Folic Acid deficiency] results in increased expression of RGS18 mRNA (PMID 20938992)
- [Methionine deficiency co-treated with Choline deficiency co-treated with Folic Acid deficiency] results in increased expression of RGS19 mRNA (PMID 20938992)
- [Methionine deficiency co-treated with Choline deficiency co-treated with Folic Acid deficiency] results in increased expression of RGS2 mRNA (PMID 20938992)
- [Methionine deficiency co-treated with Choline deficiency co-treated with Folic Acid deficiency] results in increased expression of RHBG mRNA (PMID 20938992)
- [Methionine deficiency co-treated with Choline deficiency co-treated with Folic Acid deficiency] results in decreased methylation of RHEB gene (PMID 20938992)
- [Methionine deficiency co-treated with Choline deficiency co-treated with Folic Acid deficiency] results in increased expression of RHEBL1 mRNA (PMID 20938992)
- [Methionine deficiency co-treated with Choline deficiency co-treated with Folic Acid deficiency] results in increased methylation of RHEBL1 gene (PMID 20938992)
- [Methionine deficiency co-treated with Choline deficiency co-treated with Folic Acid deficiency] results in decreased expression of RHOBTB2 mRNA (PMID 20938992)
- [Methionine deficiency co-treated with Choline deficiency co-treated with Folic Acid deficiency] results in increased expression of RHOC mRNA (PMID 20938992)
- [Methionine deficiency co-treated with Choline deficiency co-treated with Folic Acid deficiency] results in increased expression of RHOH mRNA (PMID 20938992)
- [Methionine deficiency co-treated with Choline deficiency co-treated with Folic Acid deficiency] results in increased expression of RHOJ mRNA (PMID 20938992)
- [Methionine deficiency co-treated with Choline deficiency co-treated with Folic Acid deficiency] results in decreased methylation of RHOT1 gene (PMID 20938992)
- [Methionine deficiency co-treated with Choline deficiency co-treated with Folic Acid deficiency] results in increased expression of RIAN mRNA (PMID 20938992)
- [Methionine deficiency co-treated with Choline deficiency co-treated with Folic Acid deficiency] results in decreased methylation of RIC8A gene (PMID 20938992)
- [Methionine deficiency co-treated with Choline deficiency co-treated with Folic Acid deficiency] results in increased methylation of RIMS4 gene (PMID 20938992)
- [Methionine deficiency co-treated with Choline deficiency co-treated with Folic Acid deficiency] results in increased expression of RIN1 mRNA (PMID 20938992)
- [Methionine deficiency co-treated with Choline deficiency co-treated with Folic Acid deficiency] results in decreased methylation of RIN2 gene (PMID 20938992)
- [Methionine deficiency co-treated with Choline deficiency co-treated with Folic Acid deficiency] results in increased methylation of RIN3 gene (PMID 20938992)
- [Methionine deficiency co-treated with Choline deficiency co-treated with Folic Acid deficiency] results in decreased expression of RINT1 mRNA (PMID 20938992)
- [Methionine deficiency co-treated with Choline deficiency co-treated with Folic Acid deficiency] results in increased methylation of RINT1 gene (PMID 20938992)
- [Methionine deficiency co-treated with Choline deficiency co-treated with Folic Acid deficiency] results in increased methylation of RIPK4 gene (PMID 20938992)
- [Methionine deficiency co-treated with Choline deficiency co-treated with Folic Acid deficiency] results in decreased methylation of RIPPLY2 gene (PMID 20938992)
- [Methionine deficiency co-treated with Choline deficiency co-treated with Folic Acid deficiency] results in increased methylation of RIPPLY3 gene (PMID 20938992)
- [Methionine deficiency co-treated with Choline deficiency co-treated with Folic Acid deficiency] results in increased methylation of RLIM gene (PMID 20938992)
- [Methionine deficiency co-treated with Choline deficiency co-treated with Folic Acid deficiency] results in decreased methylation of RMI1 gene (PMID 20938992)
- [Methionine deficiency co-treated with Choline deficiency co-treated with Folic Acid deficiency] results in increased expression of RNASE2A mRNA (PMID 20938992)
- [Methionine deficiency co-treated with Choline deficiency co-treated with Folic Acid deficiency] results in decreased expression of RNASE4 mRNA (PMID 20938992)
- [Methionine deficiency co-treated with Choline deficiency co-treated with Folic Acid deficiency] results in decreased methylation of RND2 gene (PMID 20938992)
- [Methionine deficiency co-treated with Choline deficiency co-treated with Folic Acid deficiency] results in increased methylation of RNF113A2 gene (PMID 20938992)
- [Methionine deficiency co-treated with Choline deficiency co-treated with Folic Acid deficiency] results in decreased methylation of and results in increased expression of RNF122 (PMID 20938992)
- [Methionine deficiency co-treated with Choline deficiency co-treated with Folic Acid deficiency] results in decreased methylation of RNF122 gene (PMID 20938992)
- [Methionine deficiency co-treated with Choline deficiency co-treated with Folic Acid deficiency] results in decreased methylation of RNF13 gene (PMID 20938992)
